Left side:
- L-mimosine [L-mimosine zwitterion]: CHEBI:77689; formula C8H10N2O4, charge 0; SMILES [NH3+][C@@H](Cn1ccc(=O)c(O)c1)C(=O)[O-]
Right side:
- 3-hydroxy-4H-pyrid-4-one [3-hydroxypyridin-4(1H)-one]: CHEBI:28630; formula C5H5NO2, charge 0; SMILES O=c1cc[nH]cc1O
- 2-aminoprop-2-enoate [2-ammonioprop-2-enoate]: CHEBI:76565; formula C3H5NO2, charge 0; SMILES C=C([NH3+])C(=O)[O-]
Reaction SMILES (left to right): [NH3+][C@@H](CN1C=CC(=O)C(O)=C1)C(=O)[O-]>>O=C1C=CNC=C1O.C=C([NH3+])C(=O)[O-]
Status: approved, chemically balanced.

Literature: PMID:31368041, PMID:35908235, PMID:24351687

These participants make up RHEA:75359: L-mimosine = 3-hydroxy-4H-pyrid-4-one + 2-aminoprop-2-enoate
Cross-references: MetaCyc RXN-23662; KEGG R13116
Comment: RHEA:75359 part of RHEA:75355
